Pathway figure: The hexosamine biosynthetic pathway (HBP), including the most well-known pharmacological inhibitors of this pathway
Paper: O-GlcNAcylation: a novel post-translational mechanism to alter vascular cellular signaling in health and disease: focus on hypertension. Victor V. Lima, et al. J Am Soc Hypertens. ;3(6):374-387. PMC3022480, F1
